Organism: Homo sapiens
Source: UniProt family, subfamily

Members (11):
1. ATL1, ATL2, ATL3, GBP1, GBP2, GBP3, GBP4, GBP5, GBP6, GBP7, RNF112

Category: GB1